# Small nucleolar RNA protein coding host genes
Organism: Homo sapiens
Source: HGNC, mainclass

Members (143):
1. AAK1, AIMP2, AMMECR1, ANKRD27, AP1B1, AP1G1, ASTN2, ATP2B4, ATP5F1B, ATP6V0E1, CASP3, CCAR1, CCNB1IP1, CCT6A, CEP295, CHD3, CHD4, CHD8, CKAP5, CNOT1, COBLL1, COP1, CSKMT, CWF19L1, DDX39B, DDX55, DGLUCY, DKC1, EEF1B2, EEF1E1, EEF2, EIF1AX, EIF3A, EIF4A1, EIF4A2, EIF4G1, EIF4G2, EIF5, EP400, ERLIN1, FOCAD, GNL3, GTF2A1, HAUS6, HSPA9, HTR2C, IARS1, IPO7, JAM3, KANSL2
2. KHDC4, KIF24, KIF2C, MAGED2, MAGED4, MATR3, MBD2, MED24, MRPL3, NAP1L4, NCL, NOL11, NOP56, NOP58, ODC1, OSCP1, PABPC4, PARP16, PHLPP2, PKN2, POR, PPAN, PPP1R8, PPP2R5A, PRPF39, PRRC2A, PRRC2B, PTCD3, PUM1, RAB1B, RAB30, RAB3GAP2, RABGGTB, RACK1, RANBP1, RBMX, RC3H2, RPL10, RPL12, RPL13, RPL17, RPL18A, RPL21, RPL23, RPL23A, RPL27A, RPL3, RPL30, RPL32, RPL37
3. RPL37A, RPL39, RPL4, RPL5, RPL7A, RPLP2, RPS11, RPS12, RPS13, RPS2, RPS20, RPS3, RPS3A, RPS8, RPSA, SF3B3, SLC25A3, SLC47A1, SMARCC1, SNRPB, SNX5, SRCAP, SRGAP2, SRGAP2B, TAF1D, TBRG4, TCP1, TIMM23, TIMM23B, TIPIN, TNPO2, TOMM20, TPT1, TRO, TSR1, UBAP2, UBAP2L, URB1, USP34, VPS13D, WDR43, ZBED3, ZNF157